# rhizoxin biosynthesis, polyketide synthase / nonribosomal peptide synthetase RhiB
KEGG ortholog K15675
Symbol: rhiB

## Functional classification
KEGG Orthology (KO) > Brite Hierarchies > Protein families: metabolism > Polyketide biosynthesis proteins
Polyketide biosynthesis proteins > Polyketide synthase (PKS) > Modular type I PKS > trans-AT PKS > Rhizoxin hybrid PKS-NRPS

## References
Partida-Martinez LP and Hertweck C. A gene cluster encoding rhizoxin biosynthesis in "Burkholderia rhizoxina", the bacterial endosymbiont of the fungus Rhizopus microsporus. Chembiochem 8:41-5 (2007) doi:10.1002/cbic.200600393
Brendel N et al. A cryptic PKS-NRPS gene locus in the plant commensal Pseudomonas fluorescens Pf-5 codes for the biosynthesis of an antimitotic rhizoxin complex. Org Biomol Chem 5:2211-3 (2007) doi:10.1039/b707762a
Kusebauch B et al. Functionally distinct modules operate two consecutive alpha,beta-->beta,gamma double-bond shifts in the rhizoxin polyketide assembly line. Angew Chem Int Ed Engl 49:1460-4 (2010) doi:10.1002/anie.200905467
Kusebauch B et al. Polyketide-chain branching by an enzymatic Michael addition. Angew Chem Int Ed Engl 48:5001-4 (2009) doi:10.1002/anie.200900277
